# probable transcriptional regulator (PA4784)

Organism: Pseudomonas aeruginosa PAO1
Location: Cytoplasmic
General function: regulation of transcription, DNA-templated
Specific function: sequence-specific DNA binding transcription factor activity, sequence-specific DNA binding